deacetylisoipecoside + S-adenosyl-L-methionine = 6-O-methyldeacetylisoipecoside + S-adenosyl-L-homocysteine + H(+)
Rhea reaction RHEA:80663

Left side:
- deacetylisoipecoside [deacetylisoipecoside(1+)]: CHEBI:58091; formula C25H34NO11, charge 1; SMILES C=C[C@H]1[C@H](O[C@@H]2O[C@H](CO)[C@@H](O)[C@H](O)[C@H]2O)OC=C(C(=O)OC)[C@H]1C[C@@H]1[NH2+]CCc2cc(O)c(O)cc21
- S-adenosyl-L-methionine [S-adenosyl-L-methionine zwitterion]: CHEBI:59789; formula C15H23N6O5S, charge 1; SMILES C[S+](CC[C@H]([NH3+])C(=O)[O-])C[C@H]1O[C@@H](n2cnc3c(N)ncnc32)[C@H](O)[C@@H]1O
Right side:
- 6-O-methyldeacetylisoipecoside [6-O-methyldeacetylisoipecoside(1+)]: CHEBI:229555; formula C26H36NO11, charge 1; SMILES C=C[C@H]1[C@H](O[C@@H]2O[C@H](CO)[C@@H](O)[C@H](O)[C@H]2O)OC=C(C(=O)OC)[C@H]1C[C@@H]1[NH2+]CCc2cc(OC)c(O)cc21
- S-adenosyl-L-homocysteine [S-adenosyl-L-homocysteine zwitterion]: CHEBI:57856; formula C14H20N6O5S, charge 0; SMILES Nc1ncnc2c1ncn2[C@@H]1O[C@H](CSCC[C@H]([NH3+])C(=O)[O-])[C@@H](O)[C@H]1O
- H(+) [hydron]: CHEBI:15378; formula H, charge 1; SMILES [H+]
Reaction SMILES (left to right): [H][C@]1(C=C)[C@H](O[C@@H]2O[C@H](CO)[C@@H](O)[C@H](O)[C@H]2O)OC=C(C(=O)OC)[C@@]1([H])C[C@]1([H])[NH2+]CCC2=C1C=C(O)C(O)=C2.C[S+](CC[C@H]([NH3+])C(=O)[O-])C[C@H]1O[C@@H](N2C=NC3=C2N=CN=C3N)[C@H](O)[C@@H]1O>>[H][C@]1(C=C)[C@H](O[C@@H]2O[C@H](CO)[C@@H](O)[C@H](O)[C@H]2O)OC=C(C(=O)OC)[C@@]1([H])C[C@]1([H])[NH2+]CCC2=C1C=C(O)C(OC)=C2.NC1=NC=NC2=C1N=CN2[C@@H]1O[C@H](CSCC[C@H]([NH3+])C(=O)[O-])[C@@H](O)[C@H]1O.[H+]
Status: approved, chemically balanced.
Cross-references: MetaCyc RXN-13790; KEGG R11681

Enzymes curated in Swiss-Prot (2 proteins, 1 organisms):
- Carapichea ipecacuanha (Ipecac) (Callicocca ipecacuanha): OMT1, Cephaeline 6'-O-methyltransferase IpeOMT1 (D3KY98; physiological direction left-to-right; experimental; PMID:20061395); OMT2, 7'-O-demethylcephaeline 7'-O-methyltransferase IpeOMT2 (D3KY99; physiological direction left-to-right; experimental; PMID:20061395)

Literature: PMID:20061395
